Pathway figure: Proposed pathways for TAG biosynthesis in lesquerella seed
Paper: Expression of Castor LPAT2 Enhances Ricinoleic Acid Content at the sn-2 Position of Triacylglycerols in Lesquerella Seed. Grace Q. Chen, et al. Int J Mol Sci. 2016 Apr;17(4):507. PMC4848963, Figure 1

Caption: Proposed pathways for TAG biosynthesis in lesquerella seed. Blue arrows indicate reactions involved in Kennedy pathway. Purple arrows indicate reactions involved in acyl editing. Green arrows indicate reactions involved in PC-derived DAG synthesis. The rest of reactions are indicated by black arrows. Enzymes catalyzing these reactions are underlined. Fatty acid numerical symbols are described as in . Abbreviations: A, DAG production by the reverse reaction of CPT, phospholipase C or phospholipase D plus PAP; G3P, glycerol-3-phosphate; LPA, lysophosphatidic acid; PA, phosphatidic acid; LPC, lysophosphatidylcholine; PC, phosphatidylcholine; DAG, diacylglycerol; TAG, triacylglycerol; GPAT, glycerol 3-phosphate acyltransferase; LPAT, lysophosphatidic acid acyltransferase; PAP, phosphatidic acid phosphatase; FAH12, Δ12 oleic acid hydroxylase; FAD2, Δ12 oleic acid desaturase; FAD3, Δ15 (ω-3) linoleic acid desaturase; KCS3, 3-ketoacyl-CoA synthase 3; LPCAT, lysophosphatidylcholine acyltransferase; CPT, CDP-choline:DAG cholinephosphotransferase; PDCT, PC:DAG cholinephosphotransferase; DGAT, diacylglycerol acyltransferase.
